Regulator: sertindole
Type: chemical
Organism: Homo sapiens
Identifier: CHEBI:9122

Targets:
- sertindole (chemical) down-regulates the activity of DRD3 by chemical inhibition. PMID 8935801
- sertindole (chemical) down-regulates the activity of HRH1 by chemical inhibition. PMID 8935801
- sertindole (chemical) down-regulates the activity of HTR1A by chemical inhibition. PMID 8935801, PMID 9760039
- sertindole (chemical) down-regulates the activity of HTR1B by chemical inhibition. PMID 8935801
- sertindole (chemical) down-regulates the activity of HTR1D by chemical inhibition. PMID 8935801
- sertindole (chemical) down-regulates the activity of HTR1E by chemical inhibition. PMID 8935801
- sertindole (chemical) down-regulates the activity of HTR1F by chemical inhibition. PMID 8935801
- sertindole (chemical) down-regulates the activity of HTR2A by chemical inhibition. PMID 8935801